MNXR133001: indolepyruvate decarboxylase

Reaction: CO2 (MNXM13) + 4-nitrobenzaldehyde (MNXM8151) = 4-Nitrobenzoylformate (MNXM166448) + H(+) (MNXM1)
Mass and charge balanced.
Compounds:
- CO2 (MNXM13; chebi:16526), CO2, charge 0, SMILES O=C=O
- 4-nitrobenzaldehyde (MNXM8151; chebi:66926), C7H5NO3, charge 0, SMILES O=CC1=CC=C([N+](=O)[O-])C=C1
- 4-Nitrobenzoylformate (MNXM166448; sabiorkM:20806), C8H4NO5, charge -1, SMILES O=C([O-])C(=O)C1=CC=C([N+](=O)[O-])C=C1
- H(+) (MNXM1; mnx:PROTON), H, charge 1, SMILES [H+]
EC numbers: 4.1.1.74 (indolepyruvate decarboxylase)

The same reaction in each source database:
- SABIO-RK 6857: 4-Nitrobenzoylformate = CO2 + p-Nitrobenzaldehyde
